CLEC2D (Homo sapiens): relations recorded in Comparative Toxicogenomics Database

CLEC2D is affected by (-)-demecolcine [PMID 23649840]; 17beta-estradiol [PMID 31614463]; 2,2',5,5'-tetrachlorobiphenyl [PMID 36804509]; Arsenic Trioxide [PMID 22521957]; N(alpha)-methyl-L-tryptophan [PMID 31054353]; S-(1,2-dichlorovinyl)-L-cysteine [PMID 35811015]; Vincristine [PMID 23649840]; all-trans-retinoic acid [PMID 23830798, 33167477]; aristolochic acid A [PMID 33212167]; benzo[a]pyrene [PMID 17879257, 27901495]; bis(2-ethylhexyl) phthalate [PMID 31163220]; butanal [PMID 26079696]; calcitriol [PMID 16002434, 26485663]; cisplatin [PMID 27392435]; diuron [PMID 35967413]; ethyl methanesulfonate [PMID 23649840]; formaldehyde [PMID 23649840]; lipopolysaccharide [PMID 24056979, 25890327, 35811015]; methyl methanesulfonate [PMID 23649840]; nickel atom [PMID 24768652, 25583101]; paracetamol [PMID 26690555]; pentanal [PMID 26079696]; perfluorooctanoic acid [PMID 27153767]; silicon dioxide [PMID 23221170, 25351596]; sodium arsenite [PMID 34032870].
CLEC2D is affected by sunitinib [PMID 31533062]; tebuconazole [PMID 30458266]; troglitazone [PMID 19140230].